MNXR185264: UDP-D-xylose:beta-D-glucoside alpha-1,3-D-xylosyltransferase

Reaction: UDP = UDP-alpha-D-xylose + Glc-EGF-like-domain
Not balanced or not checked.
Compounds:
- UDP (MNXM1102128; chebi:58223), C9H11N2O12P2, charge -3, SMILES O=C1C=CN([C@@H]2O[C@H](COP(=O)([O-])OP(=O)([O-])[O-])[C@@H](O)[C@H]2O)C(=O)N1
- UDP-alpha-D-xylose (MNXM1363954; chebi:57632), C14H20N2O16P2, charge -2, SMILES O=C1C=CN([C@@H]2O[C@H](COP(=O)([O-])OP(=O)([O-])O[C@H]3OC[C@@H](O)[C@H](O)[C@H]3O)[C@@H](O)[C@H]2O)C(=O)N1
- Glc-EGF-like-domain (MNXM18067; seedM:cpd27151)
EC numbers: 2.4.2.42 (UDP-D-xylose:beta-D-glucoside alpha-1,3-D-xylosyltransferase)

The same reaction in each source database:
- ModelSEED rxn43609: UDP-xylose + Glc-EGF-like-domain = UDP
